L-phenylalanine degradation in Sinorhizobium medicae (strain WSM419) (Ensifer medicae)

Class: Amino-acid degradation

Sub-pathway: acetoacetate and fumarate from L-phenylalanine
Step 4 of 6: Homogentisate 1,2-dioxygenase, gene hmgA (Smed_2833), UniProt A6UDD3, EC 1.13.11.5
  homogentisate + O2 = 4-maleylacetoacetate + H(+) [RHEA:15449]
  Cofactors: Fe cation
  Evidence for the pathway: by sequence model
